MNXR193233: reaction in the MetaNetX namespace

Reaction: menaquinol-9 + pyruvate = menaquinone-9 + (S)-lactate
Mass and charge balanced.
Compounds:
- menaquinol-9 (MNXM12234; chebi:84541), C56H82O2, charge 0, SMILES CC(C)=CCC/C(C)=C/CC/C(C)=C/CC/C(C)=C/CC/C(C)=C/CC/C(C)=C/CC/C(C)=C/CC/C(C)=C/CC/C(C)=C/CC1=C(C)C(O)=C2C=CC=CC2=C1O
- pyruvate (MNXM23; chebi:15361), C3H3O3, charge -1, SMILES CC(=O)C(=O)[O-]
- menaquinone-9 (MNXM1368730; chebi:44147), C56H80O2, charge 0, SMILES CC(C)=CCC/C(C)=C/CC/C(C)=C/CC/C(C)=C/CC/C(C)=C/CC/C(C)=C/CC/C(C)=C/CC/C(C)=C/CC/C(C)=C/CC1=C(C)C(=O)C2=C(C=CC=C2)C1=O
- (S)-lactate (MNXM1371363; chebi:16651), C3H5O3, charge -1, SMILES C[C@H](O)C(=O)[O-]
EC numbers: 1.1.5

The same reaction in each source database:
- MetaCyc RXN-21579: menaquinone-9 + (S)-lactate => menaquinol-9 + pyruvate
